LINC02868 (Homo sapiens): relations recorded in Comparative Toxicogenomics Database

LINC02868 is affected by cadmium atom [PMID 24376830].